MNXR196606: RXN-11384.c

Reaction: S-adenosyl-L-homocysteine + GA34 methyl ester + H(+) = S-adenosyl-L-methionine + Gibberellin A34
Mass and charge balanced.
EC numbers: 2.1.1.-

The same reaction in each source database:
- ModelSEED rxn21752 (RXN-11384.c): S-Adenosyl-L-methionine + Gibberellin A34 = S-Adenosyl-homocysteine + GA34 methyl ester
